# ubiquitin-activating enzyme E1-like protein 2
KEGG ortholog K10699
Symbol: UBE1L2, UBA6
EC: 6.2.1.45

[Pathways]
Ubiquitin mediated proteolysis (map04120)

[Functional classification]
KEGG Orthology (KO) > Brite Hierarchies > Protein families: genetic information processing > Ubiquitin system
Enzymes > 6. Ligases > 6.2  Forming carbon-sulfur bonds > 6.2.1  Acid-thiol ligases > 6.2.1.45  E1 ubiquitin-activating enzyme
Ubiquitin system > Ubiquitin-activating enzymes (E1) > UBL-activating enzymes

[Genes in model organisms]
Homo sapiens (human): UBA6
Mus musculus (house mouse): Uba6
Rattus norvegicus (rat): Uba6
Danio rerio (zebrafish): uba6

[References]
Jin J et al. Dual E1 activation systems for ubiquitin differentially regulate E2 enzyme charging. Nature 447:1135-8 (2007) doi:10.1038/nature05902
